EREG
Organism: Homo sapiens
Identifier: O14944
Protein name: Proepiregulin

Regulation collected from pathway and interaction resources:
1. EGFR (Epidermal growth factor receptor) acts on EREG [BioGRID, CellCall, CellPhoneDB, HINT, HPRD, IntAct, PhosphoPoint; PMID 36202915, 9419975, 28988771, 35140400, 36781849]
2. ADAM17 (Disintegrin and metalloproteinase domain-containing protein 17) activates EREG [SIGNOR; PMID 26284334]
3. ERBB4 (Receptor tyrosine-protein kinase erbB-4) acts on EREG [CellCall, HPRD, PhosphoPoint; PMID 9419975]
4. NFIL3 (Nuclear factor interleukin-3-regulated protein) represses transcription of EREG [ExTRI, NTNU.Curated, TRRUST, DoRothEA confidence D; PMID 1620116, 21212137]
5. AHR (Aryl hydrocarbon receptor) induces transcription of EREG [ExTRI, GEREDB, Pavlidis2021; PMID 16192470]
6. AR (Androgen receptor) regulates transcription of EREG [HTRIdb; PMID 20610535]
7. BCL6 (B-cell lymphoma 6 protein) represses transcription of EREG [ExTRI, NTNU.Curated; PMID 23074094]
8. ETS1 (Protein C-ets-1) induces transcription of EREG [ExTRI, NTNU.Curated; PMID 18948081]
9. KDM2A (Lysine-specific demethylase 2A) represses transcription of EREG [ExTRI, TRRUST, DoRothEA confidence D; PMID 23074094]
10. SP1 (Transcription factor Sp1) induces transcription of EREG [ExTRI, NTNU.Curated; PMID 12446600]
11. SP3 (Transcription factor Sp3) induces transcription of EREG [ExTRI, NTNU.Curated; PMID 12446600]
12. WT1 (Wilms tumor protein) induces transcription of EREG [TRRUST, DoRothEA confidence D; PMID 17430890]
13. Binding partners, no direction known: SAFB [Cui2007, Wang]

Intercellular roles and location: cell surface, cell surface ligand, extracellular, intracellular, ligand, plasma membrane, plasma membrane transmembrane, secreted, transmembrane, transmembrane predicted